terminal olefins biosynthesis II

Organisms with evidence: Picosynechococcus sp. PCC 7002
Source: MetaCyc

Steps:
1. an acyl-[acyl-carrier protein] + malonyl-CoA + a reduced unknown electron carrier + H+ => a terminal olefin + 2 CO2 + a soluble [acyl-carrier protein] + coenzyme A + an oxidized unknown electron carrier (EC 2.3.1.-; RXN-13260)
   enzyme: fatty-acyl-[acp] elongase/decarboxylase [Synechococcus sp. PCC 7002], encoded by ols (B1XKC6)

Genes (1): ols

Identifier: PWY-7029
Synonyms: terminal olefins biosynthesis II,1-alkenes biosynthesis II
Pathway class: Alkene Biosynthesis
Expected taxonomic range: Eukaryota; Bacteria
